Compound: [(1S)-4-Hydroxy-2,2,3-trimethylcyclopent-3-enyl]acetate
KEGG compound C20324

Properties:
  Formula: C10H16O3
  Exact mass: 184.1099
  Mol weight: 184.23

Reactions:
  Bornane-2,6-dione + H2O <=> [(1S)-4-Hydroxy-2,2,3-trimethylcyclopent-3-enyl]acetate (R10051, EC 3.7.1.18)

Pathways:
  Pinene, camphor and geraniol degradation (map00907)

Cross-references:
  PubChem: 163312062
